Organism: Pseudomonas aeruginosa PAO1
Source: PAMDB

Proteins
Glutamate--cysteine ligase (gshA, PA5203); probable ATP-binding component of ABC transporter (PA2350); Soluble pyridine nucleotide transhydrogenase (sthA, PA2991)

Metabolites
Adenosine diphosphate; Phosphate; Water; NADP; NADPH; Oxidized glutathione; Hydrogen Ion; Adenosine triphosphate; L-Cysteine; Sodium; 1-Amino-propan-2-ol; Glycine; Glutathione; Gamma-Glutamylcysteine; L-Glutamic acid

Pathway: glutathione metabolism III